MNXR114059: epithienamycin-F,2-oxoglutarate:oxygen oxidoreductase (dehydrating)

Reaction: 2-oxoglutarate + Epithienamycin F + O2 = CO2 + succinate + epithienamycin E + H2O
Mass and charge balanced.
EC numbers: 1.14.20.-

The same reaction in each source database:
- KEGG R10741 (epithienamycin-F,2-oxoglutarate:oxygen oxidoreductase (dehydrating)): Epithienamycin F + 2-Oxoglutarate + Oxygen <=> Epithienamycin E + Succinate + CO2 + H2O
- ModelSEED rxn40472 (epithienamycin-F,2-oxoglutarate:oxygen oxidoreductase (dehydrating)): O2 + 2-Oxoglutarate + Epithienamycin F = H2O + CO2 + Succinate + MM13902
